Probable tRNA sulfurtransferase (gene THII, UniProt Q4L756, HMDBP12323); also called Sulfur carrier protein ThiS sulfurtransferase, Thiamine biosynthesis protein ThiI, tRNA 4-thiouridine synthase

Organism: Staphylococcus haemolyticus JCSC1435
EC: 2.8.1.4
Specific function: Catalyzes the ATP-dependent transfer of a sulfur to tRNA to produce 4-thiouridine in position 8 of tRNAs, which functions as a near-UV photosensor. Also catalyzes the transfer of sulfur to the sulfur carrier protein ThiS, forming ThiS-thiocarboxylate. This is a step in the synthesis of thiazole, in the thiamine biosynthesis pathway. The sulfur is donated as persulfide by IscS.
Domains: ThiI (PF02568), THUMP (PF02926)

Pathways:
Biosynthesis of cofactors (map01240); Sulfur relay system (map04122); thiamine diphosphate biosynthesis; Thiamine metabolism (map00730)

Associated metabolites:
4-Thiouridine

Gene Ontology:
Biological process: tRNA thio-modification; thiamine diphosphate biosynthetic process; thiamine biosynthetic process
Cellular component: cytoplasm
Molecular function: ATP binding; tRNA binding; tRNA adenylyltransferase activity; sulfurtransferase activity

References:
PMID 16237012